Methylobacter arcticus sp. nov. isolated from a coal mine biofilm in the high Arctic Svalbard
Methylobacter arcticus sp. nov. isolated from a coal mine biofilm in the high Arctic Svalbard. Antti J. Rissanen, et al. Int J Syst Evol Microbiol. 2025;75(11). PMC12662621, F2

The proposed central metabolic pathway demonstrated carbon assimilation and energy metabolisms of Methylobacter arcticus G7T based on the assembled genome. H4MPT, tetrahydromethanopterin; H4F, methylene tetrahydrofolate; KDPG, 2-keto-3-deoxy-6-phosphogluconate; GL6P, d-glucono-1,5-lactone 6-phosphate; Hxl6P, d-arabino-3-hexulose 6-phosphate; PEP, phosphoenolpyruvate; PDC, pyruvate dehydrogenase complex; EDD, Enter–Doudoroff; EMP, Embden–Meyerhof–Parnas. The list of functional gene details is provided in Table S1

Text mining of the figure suggests these Homo sapiens genes: GPI, G6PD, EDA, PDC, POR, CS
